Left side:
- histamine [histaminium]: CHEBI:58432; formula C5H10N3, charge 1; SMILES [NH3+]CCc1c[nH]cn1
- beta-alanine [β-alanine zwitterion]: CHEBI:57966; formula C3H7NO2, charge 0; SMILES [NH3+]CCC(=O)[O-]
- ATP [ATP(4−)]: CHEBI:30616; formula C10H12N5O13P3, charge -4; SMILES Nc1ncnc2c1ncn2[C@@H]1O[C@H](COP(=O)([O-])OP(=O)([O-])OP(=O)([O-])[O-])[C@@H](O)[C@H]1O
Right side:
- carcinine [carcininium]: CHEBI:192797; formula C8H15N4O, charge 1; SMILES [NH3+]CCC(=O)NCCc1c[nH]cn1
- AMP [adenosine 5'-monophosphate(2−)]: CHEBI:456215; formula C10H12N5O7P, charge -2; SMILES Nc1ncnc2c1ncn2[C@@H]1O[C@H](COP(=O)([O-])[O-])[C@@H](O)[C@H]1O
- diphosphate [diphosphate(3−)]: CHEBI:33019; formula HO7P2, charge -3; SMILES O=P([O-])([O-])OP(=O)([O-])O
- H(+) [hydron]: CHEBI:15378; formula H, charge 1; SMILES [H+]
Reaction SMILES (left to right): [NH3+]CCC1=CNC=N1.[NH3+]CCC(=O)[O-].NC1=NC=NC2=C1N=CN2[C@@H]1O[C@H](COP(=O)([O-])OP(=O)([O-])OP(=O)([O-])[O-])[C@@H](O)[C@H]1O>>[NH3+]CCC(=O)NCCC1=CNC=N1.NC1=NC=NC2=C1N=CN2[C@@H]1O[C@H](COP(=O)([O-])[O-])[C@@H](O)[C@H]1O.O=P([O-])([O-])OP(=O)([O-])O.[H+]
Status: approved, chemically balanced.

Enzymes curated in Swiss-Prot (1 proteins, 1 organisms):
- Drosophila melanogaster (Fruit fly): e, Beta-alanyl-bioamine nonribosomal peptide synthetase ebony (Q9VDC6; experimental; PMID:12900414, PMID:25229196)

Literature: PMID:30705105, PMID:25229196

These participants make up RHEA:73351: histamine + beta-alanine + ATP = carcinine + AMP + diphosphate + H(+)
Gene Ontology function: GO:0003833 beta-alanyl amine synthase activity
Comment: Multi-step reaction: RHEA:73339 + RHEA:73343 + RHEA:73355
